Data on one enzyme class from the literature (BRENDA)

Natural substrates and products:
- D-arabinose + NAD+ -> D-arabinono-1,4-lactone + NADH; Saccharomyces cerevisiae, Saccharomyces cerevisiae GRF18U [Sauer 2004]
- D-arabinose + NAD+ -> D-arabinono-1,4-lactone + NADH (one of a variety of NAD+ or NADP+ requiring arabinose dehydrogenases, see also 1.1.1.115); Sus scrofa [Maijub 1973]
- D-arabinose + NAD+ -> D-arabinono-1,4-lactone + NADH (the enzyme is involved in the biosynthesis of D-erythroascorbic acid and D-erythroascorbate glucoside from exogeneous D-arabinose in the fungus, overview, D-erythroascorbate is more stable to autoxidation and accumulates in the organism); Phycomyces blakesleeanus [Baroja-Mazo 2005]
- D-arabinose + NAD+ -> D-arabinono-1,4-lactone + NADH (the enzyme, mainly Ara2p not Ara1p, is involved in the biosynthesis of D-erythroascorbic acid, the five-carbon analog of ascorbic acid, from exogeneous D-arabinose); Saccharomyces cerevisiae, Saccharomyces cerevisiae YPH250 [Amako 2006]
- L-fucose + NAD+ -> L-6-deoxyascorbate + NADH; Phycomyces blakesleeanus [Baroja-Mazo 2005]
- L-galactose + NAD+ -> L-ascorbate + NADH; Phycomyces blakesleeanus [Baroja-Mazo 2005]

Substrates and products:
- ARa2p shows a broad sugar substrate specificity, but prefers D-arabinose; Saccharomyces cerevisiae, Saccharomyces cerevisiae YPH250 [Amako 2006]
- no substrates for the bacterial enzyme are D-lyxose, D-fucose, L-rhamnose, 2-deoxy-D-glucose, D-fructose, sucrose, xylitol, L-arabitol, D-arabitol, ribitol, D-sorbitol, D-mannitol, D-galactose, D-mannose; Pseudomonas sp. [Yamanaka 1975]
- no substrates for the fungal enzyme are D-fucose, L-xylose, 6-phosphogluconate; Neurospora crassa [Pincheira G.; Leon G.; Ureta 1973]
- 2-deoxy-D-ribose + NAD+ -> 2-deoxy-D-ribono-1,4-lactone + NADH; Sus scrofa [Schiwara 1968]
- 2-deoxy-D-ribose + NAD+ -> 2-deoxy-D-ribono-1,4-lactone + NADH (no substrate for fungal enzyme); Neurospora crassa [Pincheira G.; Leon G.; Ureta 1973]
- D-arabinose + NAD+ -> D-arabinono-1,4-lactone + NADH; Sus scrofa, Neurospora crassa, Pseudomonas sp., Phycomyces blakesleeanus [Schiwara 1968, Pincheira G.; Leon G.; Ureta 1973, Maijub 1973, Carrasco 1981, Yamanaka 1975, Baroja-Mazo 2005]
- D-arabinose + NAD+ -> D-arabinono-1,4-lactone + NADH (by far the best substrate); Sus scrofa [Carper 1974]
- D-arabinose + NAD+ -> D-arabinono-1,4-lactone + NADH (irreversible reaction at pH 10); Sus scrofa [Carper 1974]
- D-arabinose + NAD+ -> D-arabinono-1,4-lactone + NADH (preferred sugar substrate); Saccharomyces cerevisiae, Saccharomyces cerevisiae YPH250 [Amako 2006]
- D-arabinose + NAD+ => D-arabinono-1,4-lactone + NADH; Candida albicans [Kim 1996]
- D-arabinose + NAD+ => D-arabinono-1,4-lactone + NADH (by far the best substrate); Sus scrofa [Carper 1974]
- D-arabinose + NAD+ => D-arabinono-1,4-lactone + NADH (irreversible reaction at pH 10); Sus scrofa [Carper 1974]
- D-arabinose + NADP+ -> D-arabinono-1,4-lactone + NADPH; Candida albicans [Kim 1996]
- D-arabinose + NADP+ <=> D-arabinono-1,4-lactone + NADPH + H+; Pseudomonas sp. [Yamanaka 1975]
- D-glucose + NAD+ -> D-glucono-1,5-lactone + NADH + H+; Neurospora crassa [Pincheira G.; Leon G.; Ureta 1973]
- D-lyxose + NAD+ -> D-lyxono-1,5-lactone + NADH; Sus scrofa [Schiwara 1968]
- D-ribose + NAD+ -> D-ribono-1,4-lactone + NADH; Sus scrofa, Neurospora crassa [Schiwara 1968, Pincheira G.; Leon G.; Ureta 1973]
- D-xylose + NAD+ -> D-xylono-1,4-lactone + NADH; Neurospora crassa [Pincheira G.; Leon G.; Ureta 1973]
- D-xylose + NAD+ -> D-xylono-1,4-lactone + NADH (no substrate for bacterial enzyme); Pseudomonas sp. [Yamanaka 1975]
- D-xylose + NAD+ -> D-xylono-1,4-lactone + NADH (poor substrate); Sus scrofa [Schiwara 1968]
- digitoxose + NAD+ -> ?; Sus scrofa [Schiwara 1968]
- L-arabinose + NAD+ -> L-arabinono-1,4-lactone + NADH; Neurospora crassa [Pincheira G.; Leon G.; Ureta 1973]
- L-arabinose + NAD+ -> L-arabinono-1,4-lactone + NADH (poor substrate); Sus scrofa [Schiwara 1968]
- L-fucose + NAD+ -> ?; Saccharomyces cerevisiae, Saccharomyces cerevisiae YPH250 [Amako 2006]
- L-fucose + NAD+ -> L-fuconolactone + NADH; Neurospora crassa, Sus scrofa, Pseudomonas sp. [Pincheira G.; Leon G.; Ureta 1973, Maijub 1973, Carper 1974, Yamanaka 1975]
- L-fucose + NAD+ -> L-fuconolactone + NADH (with NADP+); Candida albicans [Kim 1996]
- L-galactose + NAD+ -> ?; Saccharomyces cerevisiae, Saccharomyces cerevisiae YPH250 [Amako 2006]
- L-galactose + NADP+ -> L-galactono-1,5-lactone + NADPH + H+; Candida albicans [Kim 1996]
- L-xylose + NAD+ -> ?; Saccharomyces cerevisiae [Amako 2006]
- L-xylose + NADP+ -> L-xylono-1,4-lactone + NADPH; Candida albicans [Kim 1996]

Cofactors:
- NAD+; Sus scrofa, Neurospora crassa, Pseudomonas sp., Saccharomyces cerevisiae, Phycomyces blakesleeanus [Schiwara 1968, Pincheira G.; Leon G.; Ureta 1973, Maijub 1973, Carper 1974, Carrasco 1981, Yamanaka 1975, Sauer 2004, Baroja-Mazo 2005]
- NAD+ (Ara2p is specific for NAD+, while Ara1p utilizes NADP+); Saccharomyces cerevisiae [Amako 2006]
- NADP+; Candida albicans [Kim 1996]
- NADP+ (66% as effective as NAD+); Sus scrofa, Pseudomonas sp. [Schiwara 1968, Yamanaka 1975]
- NADP+ (as effective as NAD+); Pseudomonas sp. [Yamanaka 1975]

Inhibitors (-):
- Cu2+; Candida albicans [Kim 1996]
- D-arabinose (at high concentrations); Sus scrofa [Carper 1974]
- D-arabinose (substrate inhibition of Ara2p at concentrations above 5 mM); Saccharomyces cerevisiae [Amako 2006]
- D-glucose (excess concentration); Pseudomonas sp. [Yamanaka 1975]
- Fe2+; Candida albicans [Kim 1996]
- Hg2+; Candida albicans [Kim 1996]
- HgCl2; Sus scrofa [Schiwara 1968]
- iodoacetamide; Sus scrofa [Schiwara 1968]
- L-fucose (at high concentrations); Sus scrofa [Carper 1974]
- L-Xylose (excess concentration); Pseudomonas sp. [Yamanaka 1975]
- Mg2+; Candida albicans [Kim 1996]
- Mn2+; Candida albicans [Kim 1996]
- N-ethylmaleimide; Candida albicans, Sus scrofa [Kim 1996, Schiwara 1968]
- NADH (non competitive inhibition at non-saturating NAD+-level); Sus scrofa [Carper 1974]
- NADPH; Candida albicans [Kim 1996]
- p-chloromercuribenzoate; Candida albicans, Sus scrofa [Kim 1996, Schiwara 1968]
- Zn2+; Candida albicans [Kim 1996]

KM:
- 0.017 mM for NAD+; Sus scrofa [Schiwara 1968]
- 0.024 mM for NAD+; Sus scrofa [Maijub 1973]
- 0.048 mM for NADP+; Pseudomonas sp. [Yamanaka 1975]
- 0.087 mM for NAD+; Pseudomonas sp. [Yamanaka 1975]
- 0.18 mM for L-fucose; Pseudomonas sp. [Yamanaka 1975]
- 0.3 mM for NAD+; Neurospora crassa [Pincheira G.; Leon G.; Ureta 1973, Carrasco 1981]
- 0.5 mM for D-arabinose; Pseudomonas sp. [Yamanaka 1975]
- 0.67 mM for D-arabinose; Neurospora crassa [Pincheira G.; Leon G.; Ureta 1973, Carrasco 1981]
- 0.78 mM for D-arabinose (pH 8.2, 25°C, recombinant His-tagged Ara2p); Saccharomyces cerevisiae [Amako 2006]
- 19 mM for D-arabinose; Sus scrofa [Maijub 1973]
- 20 mM for D-arabinose; Sus scrofa [Schiwara 1968]
- 24 mM for 2-deoxy-D-ribose; Sus scrofa [Schiwara 1968]
- 28.2 mM for L-fucose; Candida albicans [Kim 1996]
- 29.2 mM for D-arabinose; Candida albicans [Kim 1996]
- 37.1 mM for L-Xylose; Candida albicans [Kim 1996]
- 4.1 mM for NAD+ (pH 8.2, 25°C, recombinant His-tagged Ara2p); Saccharomyces cerevisiae [Amako 2006]
- 49 mM for digitoxose; Sus scrofa [Schiwara 1968]
- 5.3 mM for L-fucose; Sus scrofa [Maijub 1973]
- 670 mM for D-ribose; Sus scrofa [Schiwara 1968]
- 91.3 mM for L-galactose; Candida albicans [Kim 1996]

Specific activity:
- 0.00071 µmol/min/mg (NAD+-dependent Ara2p reaction in presence of 200 mM D-arabinose, native cell extract); Saccharomyces cerevisiae [Amako 2006]
- 0.432 µmol/min/mg (D-arabinose); Sus scrofa [Maijub 1973]
- 0.605 µmol/min/mg (cosubstrate L-fucose); Sus scrofa [Maijub 1973]
- 1.11 µmol/min/mg; Neurospora crassa [Carrasco 1981]
- 1.8 µmol/min/mg (purified recombinant His-tagged ARA2p); Saccharomyces cerevisiae [Amako 2006]
- 2.2 µmol/min/mg; Candida albicans [Kim 1996]

Source tissue:
- ARA1 can only be detected in yeast peptone dextrose 2-DE gel images, thus higher reductive efficiency and higher cofactor availability are obtained with the alternation of cultivation condition (mainly growth medium); Saccharomyces cerevisiae [Lin 2008]
- liver; Sus scrofa [Schiwara 1968, Maijub 1973, Carper 1974]
- mycelium; Phycomyces blakesleeanus [Baroja-Mazo 2005]

Variants:
- ARA2 gene disruption leads to complete loss of NAD+-specific D-arabinose dehydrogenase activity; Saccharomyces cerevisiae [Amako 2006]

Subunits:
- monomer (1 * 41000, SDS-PAGE); Phycomyces blakesleeanus [Baroja-Mazo 2005]
- monomer (1 * 42000, SDS-PAGE); Candida albicans [Kim 1996]
- monomer (1 * 42400, recombinant Ara2p, SDS-PAGE); Saccharomyces cerevisiae [Amako 2006]
- monomer (1 * 52000, SDS-PAGE, PAGE with 6.2 M urea); Neurospora crassa [Carrasco 1981]

Molecular weight:
- 245000 Da (gel filtration); Sus scrofa [Maijub 1973]
- 41000 Da (1 * 41000, SDS-PAGE); Phycomyces blakesleeanus [Baroja-Mazo 2005]
- 41000 Da (gel filtration); Candida albicans [Kim 1996]
- 42000 Da (1 * 42000, SDS-PAGE); Candida albicans [Kim 1996]
- 42000 Da (recombinant Ara2p, gel filtration); Saccharomyces cerevisiae [Amako 2006]
- 42400 Da (1 * 42400, recombinant Ara2p, SDS-PAGE); Saccharomyces cerevisiae [Amako 2006]
- 52000 Da (1 * 52000, SDS-PAGE, PAGE with 6.2 M urea); Neurospora crassa [Carrasco 1981]
- 60000 Da (PAGE); Neurospora crassa [Carrasco 1981]

pH optimum:
- 10 (glycine/NaOH buffer); Sus scrofa [Maijub 1973, Carper 1974]
- 10.6; Sus scrofa [Schiwara 1968]
- 8; Candida albicans [Kim 1996]
- 8.2; Saccharomyces cerevisiae [Amako 2006]
- 8.6 (Tris/HCl buffer); Pseudomonas sp. [Yamanaka 1975]
- 9; Neurospora crassa [Carrasco 1981]

pH range:
- 6.5-9 (20% of maximal activity at pH 6.5 and pH 9.0, pH profile); Saccharomyces cerevisiae [Amako 2006]
- 8.5-10.5 (about 75% of maximal activity at pH 8.5 and 10.5); Sus scrofa [Maijub 1973]
- 9.4-11.8 (about 60% of maximal activity at pH 9.4 and 11.8); Sus scrofa [Schiwara 1968]

Temperature optimum:
- 25 °C (assay at); Sus scrofa, Saccharomyces cerevisiae [Schiwara 1968, Amako 2006]
- 30 °C (assay at); Candida albicans, Sus scrofa, Neurospora crassa, Pseudomonas sp. [Kim 1996, Maijub 1973, Carper 1974, Carrasco 1981, Yamanaka 1975]

pH stability:
- 4.5-7.5; Candida albicans [Kim 1996]
- 7-8; Pseudomonas sp. [Yamanaka 1975]

Thermal stability:
- 50 °C (half-life of partially purified enzyme 2.25 to 2.4 min); Neurospora crassa [Carrasco 1981]

Stability:
- ammonium sulfate precipitation, almost complete inactivation; Neurospora crassa [Pincheira G.; Leon G.; Ureta 1973]
- freeze-drying: inactivation; Neurospora crassa [Pincheira G.; Leon G.; Ureta 1973]
- redissolution of (NH4)2SO4-precipitates, complete inactivation; Sus scrofa [Maijub 1973]

Cloning:
- gene ARA1, co-overexpression of the enzyme and the D-arabinono-1,4-lactone oxidase and/or L-galactono-1,4-lactone dehydrogenase in Saccharomyces cerevisiae strains result in overproduction and accumulation of vitamin C in the culture medium, while overexpression of the D-arabinose dehydrogenase alone does not alter the L-ascorbate content, overview; Saccharomyces cerevisiae [Sauer 2004]
- gene YMR041c or ARA2, phylogenetic tree, expression of His6-tagged Ara2p in Escherichia coli; Saccharomyces cerevisiae [Amako 2006]

Purification:
- col-16a; Neurospora crassa [Carrasco 1981]
- mutants col-15a; Neurospora crassa [Carrasco 1981]
- native enzyme to near homogeneity; Phycomyces blakesleeanus [Baroja-Mazo 2005]
- partial; Sus scrofa, Neurospora crassa [Schiwara 1968, Pincheira G.; Leon G.; Ureta 1973]
- recombinant His6-tagged Ara2p from Escherichia coli by anion exchange and nickel affinity chromatography to homogeneity; Saccharomyces cerevisiae [Amako 2006]

Application:
- synthesis (production of L-ascorbic acid and secretion into culture medium by overexpression of enzyme and arabinone-1,4-lactone oxidase in Saccharomyces cerevisiae and Zygosaccharomyces bailii); Saccharomyces cerevisiae [Sauer 2004]

Enzyme: EC 1.1.1.116: D-arabinose 1-dehydrogenase (NAD+).
Synonyms: ARA, ARA1, Ara2p, arabinose(fucose)dehydrogenase, D-arabinose dehydrogenase, dehydrogenase, D-arabinose, NAD(+)-specific D-arabinose dehydrogenase, NAD-pentose-dehydrogenase
KEGG pathways: Ascorbate and aldarate metabolism; Fructose and mannose metabolism; Microbial metabolism in diverse environments
MetaCyc pathways: L-arabinose degradation III; L-arabinose degradation IV; L-arabinose degradation V; L-galactose degradation; dehydro-D-arabinono-1,4-lactone biosynthesis
BRENDA pathways: degradation of pentoses
Protein:
- Candida albicans, Sus scrofa, Pseudomonas sp., Phycomyces blakesleeanus [Kim 1996, Schiwara 1968, Maijub 1973, Carper 1974, Yamanaka 1975, Baroja-Mazo 2005]
- LH1; Saccharomyces cerevisiae, Saccharomyces cerevisiae LH1 [Lin 2008]
- gene ARA1; Saccharomyces cerevisiae GRF18U [Sauer 2004]
- mutants col-15a and col-16a; wild type strain 74A; Neurospora crassa [Carrasco 1981]
- recombinant enzyme overexpressed in Saccharomyces cerevisiae and Zygosaccharomyces bailii; gene ARA1; Saccharomyces cerevisiae [Sauer 2004]
- wild type strain 74A; Neurospora crassa [Pincheira G.; Leon G.; Ureta 1973]
- ARA2 (Q04212) (ARA2; gene YMR041c or ARA2, isozyme Ara2p); Saccharomyces cerevisiae, Saccharomyces cerevisiae YPH250 [Amako 2006]
Names used:
- ARA; Saccharomyces cerevisiae [Sauer 2004, Amako 2006]
- ARA1; Saccharomyces cerevisiae [Lin 2008]
- Ara2p; Saccharomyces cerevisiae [Amako 2006]
- D-arabinose dehydrogenase; Saccharomyces cerevisiae, Phycomyces blakesleeanus [Sauer 2004, Baroja-Mazo 2005]
- NAD(+)-specific D-arabinose dehydrogenase; Saccharomyces cerevisiae [Amako 2006]

References:
[Kim 1996] Kim, S.T.; Huh, W.K.; Kim, J.Y.; Hwang, S.W.; Kang, S.O. D-Arabinose dehydrogenase and biosynthesis of erythroascorbic acid in Candida albicans (1996), Biochim. Biophys. Acta, 1297, 1-8.
[Schiwara 1968] Schiwara, H.W.; Domschke, W.; Domagk, G.F. Differenzierung verschiedener Zucker-Dehydrogenasen in der Schweineleber durch Disk-Elektrophorese und Ionenaustauschchromatograpie (1968), Hoppe-Seyler's Z. Physiol. Chem., 349, 1575-1581.
[Pincheira G.; Leon G.; Ureta 1973] Pincheira G.; Leon G.; Ureta, T. Aldosugar dehydrogenases from Neurospora crassa. Partial purification and characterization of D-arabinose:NAD dehydrogenase (1973), FEBS Lett., 30, 111-114.
[Maijub 1973] Maijub, A.G.; Pecht, M.A.; Miller, G.R.; Carper, W.R. Arabinose (fucose) dehydrogenase from pig liver. I. Isolation and characterization (1973), Biochim. Biophys. Acta, 315, 37-42.
[Carper 1974] Carper, W.R.; Chang, K.W.; Thorpe, W.G.; Carper, M.A.; Buess, C.M. Arabinose (fucose) dehydrogenase from pig liver. II. Steady-state kinetics (1974), Biochim. Biophys. Acta, 358, 49-56.
[Carrasco 1981] Carrasco, A.; Pincheira, G.; Ureta, T. Genetic and biochemical characterization of D-arabinose dehydrogenase from Neurospora crassa (1981), J. Bacteriol., 145, 164-170.
[Yamanaka 1975] Yamanaka, K. Specific microassay of D-arabinose and L-fucose with D-arabinose (L-fucose) dehydrogenase (1975), Agric. Biol. Chem., 39, 2227-2234.
[Sauer 2004] Sauer, M.; Branduardi, P.; Valli, M.; Porro, D. Production of L-ascorbic acid by metabolically engineered Saccharomyces cerevisiae and Zygosaccharomyces bailii (2004), Appl. Environ. Microbiol., 70, 6086-6091.
[Amako 2006] Amako, K.; Fujita, K.; Shimohata, T.A.; Hasegawa, E.; Kishimoto, R.; Goda, K. NAD(+)-specific D-arabinose dehydrogenase and its contribution to erythroascorbic acid production in Saccharomyces cerevisiae (2006), FEBS Lett., 580, 6428-6434.
[Baroja-Mazo 2005] Baroja-Mazo, A.; del Valle, P.; Rua, J.; de Cima, S.; Busto, F.; de Arriaga, D.; Smirnoff, N. Characterisation and biosynthesis of D-erythroascorbic acid in Phycomyces blakesleeanus (2005), Fungal Genet. Biol., 42, 390-402.
[Lin 2008] Lin, J.; Liu, Q.; Su, E.; Wei, D.; Yang, S. Application of comparative proteome analysis to reveal influence of cultivation conditions on asymmetric bioreduction of beta-keto ester by Saccharomyces cerevisiae (2008), Appl. Microbiol. Biotechnol., 80, 831-839.